MRE11 complex: starting from the ends
The MRE11 complex: starting from the ends. Travis H. Stracker, et al. Nat Rev Mol Cell Biol. ;12(2):90-103. PMC3905242, F1

Double-stranded DNA (dsDNA) breaks are recognized by the MRE11 complex, which catalyses the activation of ataxia-telangiectasia mutated (ATM) in conjunction with other proteins such as the tat-interactive protein 60 kDa (TIP60; also known as KAT5) acetyltransferase and p53-binding protein 1 (53BP1),. ATM activation promotes cell-cycle checkpoint induction, influences DNA repair, and can activate apoptosis and senescence in certain cellular contexts. Depending on the cell-cycle phase and end-binding complexes or end modifications, breaks can be directed into two major repair pathways: homology-directed repair (HDR) or non-homologous end-joining (NHEJ; also known as classical (C)-NHEJ). a | HDR requires the 5′–3′ resection of dsDNA to generate single-stranded DNA (ssDNA)–dsDNA junctions. This is initiated by the MRE11 complex and CtBP-interacting protein (CtIP) and further bulk resection is carried out by exonuclease 1 (EXO1), BLM and DNA2 (,,–). 3′ ssDNA tails generated by resection are bound by replication protein A (RPA), which activates ATR via ATR-interacting protein (ATRIP) binding to influence the checkpoint response. RPA on these 3′ tails is exchanged for RAD51 to promote strand invasion, HDR repair and resolution of repair intermediates. b | Ends bound by the Ku70–Ku80 heterodimer can be repaired by NHEJ in conjunction with the DNA-dependent protein kinase catalytic subunit (DNA-PKcs), Artemis nuclease and DNA ligase 4, with the help of additional factors involved in end-modifications, gap filling and ligation. This NHEJ pathway is independent of the MRE11 complex. c | The MRE11 complex, in conjunction with CtIP, also regulates the poorly defined alternative NHEJ (A-NHEJ) pathway, which is characterized by large deletions and the frequent use of short microhomologies–,–. This pathway is resection-dependent and requires several enzymatic activities for resection, flap trimming, synthesis and ligation. CDK, cell division protein kinase; DSB, double-strand break.

Text mining of the figure suggests these Homo sapiens genes: MRE11, ATM, BLM, ATR, CDC25A, CDC25C, CDK2, CDK1
